A human gene variant entry

## Variations
  mutations; OmimVar: 601011

## Networks
  Calcium signaling (nt06528)
  Neuroactive ligand signaling (nt06544)

## Diseases
  Early infantile epileptic encephalopathy (H00606)
  Episodic ataxias (H00749)

This variant is CACNA1A mutation.
KEGG variant 773v2, Homo sapiens
Type: Loss of function
Gene: CACNA1A  calcium voltage-gated channel subunit alpha1 A

## References
  Kessi M et al. Calcium channelopathies and intellectual disability: a systematic review. Orphanet J Rare Dis 16:219 (2021) PMID:33985586
  Jodice C et al. Episodic ataxia type 2 (EA2) and spinocerebellar ataxia type 6 (SCA6) due to CAG repeat expansion in the CACNA1A gene on chromosome 19p. Hum Mol Genet 6:1973-8 (1997) PMID:9302278
